The summary of the signaling pathway of TRPC3 upregulation in fibroblasts involved in fibrosis
Upregulation of Transient Receptor Potential Canonical Type 3 Channel via AT1R/TGF-β1/Smad2/3 Induces Atrial Fibrosis in Aging and Spontaneously Hypertensive Rats. Rongfang He, et al. Oxid Med Cell Longev. 2019;2019:4025496. PMC6906806, Figure 10

The summary of the signaling pathway of TRPC3 upregulation in fibroblasts involved in fibrosis. The blue signaling pathway is evidenced by this study, and the red and green ones were reported by published papers.

Automatic matches of the figure's words to Homo sapiens gene names (unchecked): TRPC3, SMAD2, SMAD3, RHOA
